Candidate Homo sapiens genes, from OCR of the figure and alias matching: TRAF6, FLG, IVL, IL17RC

Caption: IL-17A has two receptor complexes, IL-17RA/IL-17RC and IL-17RA/IL-17RD, in keratinocytes. Signaling of both receptors occurs via downstream ACT1, TRAF6, and CARMA2 protein complexes, and activates nuclear factor kappa-light-chain-enhancer of activated B cells (NF-κB) and MAPKs. Activation of NF-κB and MAPKs induces cell proliferation and cyto/chemokine production in keratinocytes. IL-17A is not likely to directly activate JAK-STAT pathways. Another important transcription factor for IL-17A signaling is the C/CAAT-enhancer-binding protein β (C/EBPB) or C/EBPD. The IL-17A-C/EBPB pathway is likely to upregulate IVL expression, but to downregulate FLG and LOR expression.
Paper: Regulation of Filaggrin, Loricrin, and Involucrin by IL-4, IL-13, IL-17A, IL-22, AHR, and NRF2: Pathogenic Implications in Atopic Dermatitis. Masutaka Furue. Int J Mol Sci. 2020 Aug;21(15):5382. PMC7432778, F6
Pathway figure: IL-17A has two receptor complexes, IL-17RA/IL-17RC and IL-17RA/IL-17RD, in keratinocytes
